Possible Homo sapiens genes, matched automatically to the figure's text: PTEN, MTOR, CDH2, CDH1, PDK1

Caption: The diverse regulatory mechanisms of circRNAs in GC. (A) CircRNAs act as sponges of miRNAs and subsequently exert functions. (B) CircRNAs regulate the expression of proteins through miRNAs. (C) CircRNAs affect the PTEN/PI3K/AKT/mTOR signaling pathway indirectly. (D) CircFAT1 directly binds YBX1 and influences gene expression. (E) By regulating the EMT process, circRNAs affect invasion and metastasis in GC.Abbreviations: Akt, protein kinase B; EMT, epithelial-mesenchymal transition; GC, gastric cancer; mTOR, mammalian target of rapamycin; PI3K, phosphatidylinositol 3‑kinase; PTEN, phosphatase and tensin homolog; YBX-1, Y-box binding protein-1.
Paper: Current Understanding of Circular RNAs in Gastric Cancer. Xiaohuan Tang, et al. Cancer Manag Res. 2019;11:10509-10521. PMC6916696, F1
Pathway figure: The diverse regulatory mechanisms of circRNAs in GC
